A KEGG ortholog group

[Pathways]
  Ras signaling pathway (map04014)
  Chemokine signaling pathway (map04062)
  Hormone signaling (map04081)
  Neuroactive ligand signaling (map04082)
  PI3K-Akt signaling pathway (map04151)
  Apelin signaling pathway (map04371)
  Circadian entrainment (map04713)
  Retrograde endocannabinoid signaling (map04723)
  Glutamatergic synapse (map04724)
  Cholinergic synapse (map04725)
  Serotonergic synapse (map04726)
  GABAergic synapse (map04727)
  Dopaminergic synapse (map04728)
  map04900 (map04900)
  Relaxin signaling pathway (map04926)
  Morphine addiction (map05032)
  Alcoholism (map05034)
  Human cytomegalovirus infection (map05163)
  Kaposi sarcoma-associated herpesvirus infection (map05167)
  Human immunodeficiency virus 1 infection (map05170)
  Pathways in cancer (map05200)

[Functional classification]
  KEGG Orthology (KO) > Brite Hierarchies > Protein families: signaling and cellular processes > GTP-binding proteins
  GTP-binding proteins > Heterotrimeric G-proteins > Gamma Subunits > Gamma [OT]

Name of this ortholog: guanine nucleotide-binding protein G(I)/G(S)/G(O) subunit gamma-10
KEGG ortholog K04545
Symbol: GNG10

[Genes in model organisms]
  Homo sapiens (human): GNG10
  Mus musculus (house mouse): Gng10
  Rattus norvegicus (rat): Gng10
  Danio rerio (zebrafish): gng10

[References]
  Ray K et al. Isolation of cDNA clones encoding eight different human G protein gamma subunits, including three novel forms designated the gamma 4, gamma 10, and gamma 11 subunits. J Biol Chem 270:21765-71 (1995) PMID:7665596
